Transcription factor: Lmx1b (LIM homeobox transcription factor 1 beta)
Species: Mus musculus
Database: TRRUST v2
Content: regulatory links found by sentence-based text mining and checked by hand

Activated targets (2):
- Fev (FEV transcription factor, ETS family member): PMID 17151281, 20649486
- Nphs2 (nephrosis 2, podocin): PMID 19562271

Repressed targets (1):
- Pax2 (paired box 2): PMID 22397680

Targets, direction not stated (3):
- Tph2 (tryptophan hydroxylase 2): PMID 20649486
- Fgf8 (fibroblast growth factor 8): PMID 17166916
- Wnt1 (WNT family member 1): PMID 17166916
